Peptidoglycan recycling in Ruegeria sp. (strain TM1040) (Silicibacter sp.)

Class: Cell wall biogenesis

Member: Anhydro-N-acetylmuramic acid kinase, gene anmK (TM1040_0924), UniProt Q1GI59, EC 2.7.1.170
  1,6-anhydro-N-acetyl-beta-muramate + ATP + H2O = N-acetyl-D-muramate 6-phosphate + ADP + H(+) [RHEA:24952]
  Function: Catalyzes the specific phosphorylation of 1,6-anhydro-N-acetylmuramic acid (anhMurNAc) with the simultaneous cleavage of the 1,6-anhydro ring, generating MurNAc-6-P. Is required for the utilization of anhMurNAc either imported from the medium or derived from its own cell wall murein, and thus plays a role in cell wall recycling.
  Evidence for the pathway: by sequence model
